Text mining of the figure suggests these Homo sapiens genes: FZD3, PRKD3, PLCB3, FZD4, PRKCZ, PLCB2, PLCE1, FZD1, FZD6, PLCD4, PRKCG, DVL3, FZD5, FZD10, PPP3R1, PLCB1, PRKCA, PLCB4, DVL2, PLCD1, PLCG1, FZD2, PPP3CC, FZD9, PPP3R2, FZD7, PRKCI, PRKCQ, PLCD3, DVL1, WNT5A, PPP3CB, PPP3CA, PLCZ1, PRKCD, PRKCB, PLCG2, PRKCE, FZD8, PRKCH

Caption: Possible role of non-canonical Wnt/Ca2+ pathway in mitochondrial dynamics. In the non-canonical Wnt/Ca2+pathway, the binding of the ligand to its receptor Fz, activates Dishevelled (Dsh), which allows the activation of a trimeric G protein. The G protein activates phospholipase C (PLC), increasing the levels of inositol triphosphate (IP3), which increases the intracellular Ca2+ concentrations, coming from the ER. This Ca2+ induces further Ca2+ releases through RyRs. The high levels of Ca2+ activate Ca2+-dependent proteins such as protein kinase C (PKC) and the phosphatase Calcineurin. These enzymes regulate the activation of Dynamin-related protein 1 (Drp1), phosphorylation by PKC and CaMK and dephosphorylation by calcineurin, as a result Drp1 is translocated from the cytoplasm to the outer mitochondrial membrane (OMM), which is a signal for mitochondrial fission.
Paper: Canonical Wnt signaling protects hippocampal neurons from Aβ oligomers: role of non-canonical Wnt-5a/Ca2+ in mitochondrial dynamics. Carmen Silva-Alvarez, et al. Front Cell Neurosci. 2013;7:97. PMC3691552, F6
Pathway figure: Possible role of non-canonical Wnt/Ca2+ pathway in mitochondrial dynamics
